D-tagatose 6-phosphate degradation in Listeria monocytogenes serotype 4b (strain CLIP80459)

Class: Carbohydrate metabolism

Sub-pathway: D-glyceraldehyde 3-phosphate and glycerone phosphate from D-tagatose 6-phosphate
Step 2 of 2: Tagatose 1,6-diphosphate aldolase, gene lacD (Lm4b_00565), UniProt C1L056, EC 4.1.2.40
  D-tagatofuranose 1,6-bisphosphate = D-glyceraldehyde 3-phosphate + dihydroxyacetone phosphate [RHEA:22948]
  Evidence for the pathway: by sequence model
